# 3-Chloro-cis-1,2-dihydroxycyclohexa-3,5-diene
KEGG compound C12837
Also called: (1R,2R)-3-Chlorocyclohexa-3,5-diene-1,2-diol

[Properties]
* Formula: C6H7ClO2
* Exact mass: 146.0135
* Mol weight: 146.57

[Reactions]
* Chlorobenzene + Oxygen + NADH + H+ <=> 3-Chloro-cis-1,2-dihydroxycyclohexa-3,5-diene + NAD+ (R06856, EC 1.14.12.26)
* 3-Chloro-cis-1,2-dihydroxycyclohexa-3,5-diene + NAD+ <=> 3-Chlorocatechol + NADH + H+ (R06857, EC 1.3.1.119)

[Pathways]
* Chlorocyclohexane and chlorobenzene degradation (map00361)
* Microbial metabolism in diverse environments (map01120)
* Degradation of aromatic compounds (map01220)

[Cross-references]
* PubChem: 583226
* ChEBI: 19981
* J-GLOBAL: J593.973I
